MNXR202207: reaction in the MetaNetX namespace

Reaction: 9-hydroxy-octadecanoate + 1,2,3-tri-(10Z)-heptadecenoylglycerol = 9-(10Z-heptadecenoyloxy)-octadecanoate + 2,3-di-(10Z-heptadecenoyl)-sn-glycerol
Mass and charge balanced.

The same reaction in each source database:
- Rhea 75019: 1,2,3-tri-(10Z)-heptadecenoylglycerol + 9-hydroxy-octadecanoate = 2,3-di-(10Z-heptadecenoyl)-sn-glycerol + 9-(10Z-heptadecenoyloxy)-octadecanoate
